A biochemical reaction

Equation:
Undecaprenyl-diphospho-N-acetylmuramoyl-(N-acetylglucosamine)-L-alanyl-D-glutamyl-meso-2,6-diaminopimeloyl-D-alanyl-D-alanine + [GlcNAc-(1->4)-Mur2Ac(oyl-L-Ala-g-D-Glu-A2pm-D-Ala-D-Ala)]n-diphosphoundecaprenol <=> di-trans,poly-cis-Undecaprenyl diphosphate + [GlcNAc-(1->4)-Mur2Ac(oyl-L-Ala-g-D-Glu-A2pm-D-Ala-D-Ala)]n-diphosphoundecaprenol

Compounds:
  di-trans,poly-cis-Undecaprenyl diphosphate (C04574, C55H92O7P2)
  Undecaprenyl-diphospho-N-acetylmuramoyl-(N-acetylglucosamine)-L-alanyl-D-glutamyl-meso-2,6-diaminopimeloyl-D-alanyl-D-alanine (C05898, C95H156N8O28P2)
  [GlcNAc-(1->4)-Mur2Ac(oyl-L-Ala-g-D-Glu-A2pm-D-Ala-D-Ala)]n-diphosphoundecaprenol (C11827, C95H156N8O28P2(C40H64N8O21)n-1)

Substrate-product pairs:
  di-trans,poly-cis-Undecaprenyl diphosphate / [GlcNAc-(1->4)-Mur2Ac(oyl-L-Ala-g-D-Glu-A2pm-D-Ala-D-Ala)]n-diphosphoundecaprenol (RC00005)
  Undecaprenyl-diphospho-N-acetylmuramoyl-(N-acetylglucosamine)-L-alanyl-D-glutamyl-meso-2,6-diaminopimeloyl-D-alanyl-D-alanine / [GlcNAc-(1->4)-Mur2Ac(oyl-L-Ala-g-D-Glu-A2pm-D-Ala-D-Ala)]n-diphosphoundecaprenol (RC00049)

The reaction described above: [poly-N-acetyl-D-glucosaminyl-(1->4)-(N-acetyl-D-muramoylpentapeptide)]-diphosphoundecaprenol:[N-acetyl-D-glucosaminyl-(1->4)-N-acetyl-D-muramoylpentapeptide]-diphosphoundecaprenol polysaccharidetransferase
KEGG reaction R04519
Also called: bactoprenyldiphospho-N-acetylmuramoyl-(N-acetyl-D-glucosaminyl)-pentapeptide:peptidoglycan N-acetylmuranoyl-N-acetyl-D-glucosaminyltransferase

Enzymes:
  peptidoglycan glycosyltransferase (EC 2.4.99.28)

Orthologs:
  penicillin-binding protein A (pbpA, K05364)
  penicillin-binding protein 1B (mrcB, K05365): E. coli mrcB

Comment:
  Same as: R06177
